A biochemical reaction

Equation
3-Methylbutanol + NADP+ <=> 3-Methylbutanal + NADPH + H+

Compounds
NADPH (C00005, C21H30N7O17P3)
NADP+ (C00006, C21H29N7O17P3)
H+ (C00080, H)
3-Methylbutanol (C07328, C5H12O)
3-Methylbutanal (C07329, C5H10O)

Substrate-product pairs
NADPH / NADP+ (RC00001)
3-Methylbutanol / 3-Methylbutanal (RC00087)

The reaction described above: 3-methylbutanol:NADP oxidoreductase
KEGG reaction R05686

Enzymes
3-methylbutanal reductase (EC 1.1.1.265)

Comment
see R05685 (NADH)

Cross-references
RHEA: 18528
